α-Lactose Drug Metabolism Pathway (SMP0145367, PW147035)

Organism: Homo sapiens
Category: Metabolite Pathway / Metabolic

Compounds and other labels in the diagram:
α-Lactose